bacteriochlorophyllide d C-8(2)-methyltransferase
Rhea reaction RHEA:49172

Enzyme classification: EC 2.1.1.332, bacteriochlorophyllide d C-8(2)-methyltransferase
Equation: 8,12-diethyl-3-vinylbacteriochlorophyllide d + S-adenosyl-L-methionine = 12-ethyl-8-propyl-3-vinylbacteriochlorophyllide d + S-adenosyl-L-homocysteine + H(+)
Left side:
- 8,12-diethyl-3-vinylbacteriochlorophyllide d [8,12-diethyl-3-vinylbacteriochlorophyllide d(1−)]: CHEBI:90964; formula C34H33MgN4O3, charge -1; SMILES C=Cc1c(C)c2n3c1=CC1=[N+]4C(=Cc5c(CC)c6c7n5[Mg-2]34[N+]3=C(C=2)[C@@H](C)[C@H](CCC(=O)[O-])C3=C7CC6=O)C(CC)=C1C
- S-adenosyl-L-methionine [S-adenosyl-L-methionine zwitterion]: CHEBI:59789; formula C15H23N6O5S, charge 1; SMILES C[S+](CC[C@H]([NH3+])C(=O)[O-])C[C@H]1O[C@@H](n2cnc3c(N)ncnc32)[C@H](O)[C@@H]1O
Right side:
- 12-ethyl-8-propyl-3-vinylbacteriochlorophyllide d [12-ethyl-8-propyl-3-vinylbacteriochlorophyllide d(1−)]: CHEBI:90966; formula C35H35MgN4O3, charge -1; SMILES C=Cc1c(C)c2n3c1=CC1=[N+]4C(=Cc5c(CC)c6c7n5[Mg-2]34[N+]3=C(C=2)[C@@H](C)[C@H](CCC(=O)[O-])C3=C7CC6=O)C(CCC)=C1C
- S-adenosyl-L-homocysteine [S-adenosyl-L-homocysteine zwitterion]: CHEBI:57856; formula C14H20N6O5S, charge 0; SMILES Nc1ncnc2c1ncn2[C@@H]1O[C@H](CSCC[C@H]([NH3+])C(=O)[O-])[C@@H](O)[C@H]1O
- H(+) [hydron]: CHEBI:15378; formula H, charge 1; SMILES [H+]
Reaction SMILES (left to right): C=CC1=C(C)/C2=C/C3=[N+]4C(=C5CC(=O)C6=C5N5C(=C\6CC)/C=C6/C(CC)=C(C)C7=[N+]6[Mg-2]54N2/C1=C\7)[C@@H](CCC(=O)[O-])[C@@H]3C.C[S+](CC[C@H]([NH3+])C(=O)[O-])C[C@H]1O[C@@H](N2C=NC3=C2N=CN=C3N)[C@H](O)[C@@H]1O>>C=CC1=C(C)/C2=C/C3=[N+]4C(=C5CC(=O)C6=C5N5C(=C\6CC)/C=C6/C(CCC)=C(C)C7=[N+]6[Mg-2]54N2/C1=C\7)[C@@H](CCC(=O)[O-])[C@@H]3C.NC1=NC=NC2=C1N=CN2[C@@H]1O[C@H](CSCC[C@H]([NH3+])C(=O)[O-])[C@@H](O)[C@H]1O.[H+]
Status: approved, chemically balanced.
Cross-references: MetaCyc RXN-17431; KEGG R11508

Enzymes curated in Swiss-Prot (1 proteins, 1 organisms):
- Chlorobaculum tepidum (strain ATCC 49652 / DSM 12025 / NBRC 103806 / TLS) (Chlorobium tepidum): bchQ, Bacteriochlorophyllide d C-8(2)-methyltransferase (Q8KBK9; experimental; PMID:17586634)

Literature: PMID:17586634
